Ortholog: alkene monooxygenase ferredoxin reductase component
KEGG ortholog K22362
Symbol: amoF
EC: 1.18.1.3

[Reactions catalysed]
Ethylene + Oxygen + NADH + H+ <=> Ethylene oxide + NAD+ + H2O (R05444)
Vinyl chloride + NADH + H+ + Oxygen <=> Chloroethylene oxide + NAD+ + H2O (R11901)

[Pathways]
Chloroalkane and chloroalkene degradation (map00625)
Metabolic pathways (map01100)
Microbial metabolism in diverse environments (map01120)

[Functional classification]
Enzymes > 1. Oxidoreductases > 1.18  Acting on iron-sulfur proteins as donors > 1.18.1  With NAD+ or NADP+ as acceptor > 1.18.1.3  ferredoxin---NAD+ reductase

[Cross-references]
COG: COG0543 COG0633
GO: 0008860

[References]
Zhou NY et al. The alkene monooxygenase from Xanthobacter strain Py2 is closely related to aromatic monooxygenases and catalyzes aromatic monohydroxylation of benzene, toluene, and phenol. Appl Environ Microbiol 65:1589-95 (1999) doi:10.1128/AEM.65.4.1589-1595.1999
